HtrA2 peptidase
EC 3.4.21.108
Class: Hydrolases > Acting on peptide bonds (peptidases) > Serine endopeptidases
Also called: high temperature requirement protein A2; HtrA2; Omi stress-regulated endoprotease; serine proteinase OMI; HtrA2 protease; OMI/HtrA2 protease; HtrA2/Omi; Omi/HtrA2

[Reaction]
  Cleavage of non-polar aliphatic amino-acids at the P1 position, with a preference for Val, Ile and Met. At the P2 and P3 positions, Arg is selected most strongly with a secondary preference for other hydrophilic residues

[Comment]
  This enzyme is upregulated in mammalian cells in response to stress induced by both heat shock and tunicamycin treatment [4]. It can induce apoptosis in a caspase-independent manner through its peptidase activity and in a caspase-dependent manner by disrupting the interaction between caspase and the inhibitor of apoptosis (IAP) [3]. Belongs in peptidase family S1C.

[Orthologs]
  HtrA serine peptidase 2 (HTRA2, PRSS25, K08669): human HTRA2; Arabidopsis DEG14

[History]
  EC 3.4.21.108 created 2006

[References]
  Srinivasula SM et al. Inhibitor of apoptosis proteins are substrates for the mitochondrial serine protease Omi/HtrA2. J Biol Chem 278:31469-72 (2003) PMID:12835328
  Savopoulos JW et al. Expression, purification, and functional analysis of the human serine protease HtrA2. Protein Expr Purif 19:227-34 (2000) PMID:10873535
  Martins LM et al. Binding specificity and regulation of the serine protease and PDZ domains of HtrA2/Omi. J Biol Chem 278:49417-27 (2003) PMID:14512424
  Gray CW et al. Characterization of human HtrA2, a novel serine protease involved in the mammalian cellular stress response. Eur J Biochem 267:5699-710 (2000) PMID:10971580
  Li W et al. Structural insights into the pro-apoptotic function of mitochondrial serine protease HtrA2/Omi. Nat Struct Biol 9:436-41 (2002) PMID:11967569
